DMSP (cpd02491) in ModelSEED biochemistry

formula C5H10O2S, charge 0, mass 134.0; SMILES C[S+](C)CCC(=O)[O-]; InChIKey DFPOZTRSOAQFIK-UHFFFAOYSA-N

Synonyms: 3-(dimethylsulfaniumyl)propanoate; 3-(dimethylsulfonio)propanoate; 3-dimethylsulfoniopropionate; S-dimethylsulfonium propionic acid; DMPT; Dimethylpropiothetin; Dimethylsulfoniopropionate; S,S-Dimethyl-beta-propiothetin

KEGG C04022; MetaCyc SS-DIMETHYL-BETA-PROPIOTHETIN; ChEBI 16457

Formed in:
- H+ + 5-Methyltetrahydrofolate + 3-Methylthiopropionate <=> Tetrahydrofolate + DMSP (rxn25795, EC 2.1.1.-, 2.1.1.269)
- H2O + 4-dimethylsulfonio-2-hydroxybutyrate => CO2 + 4 H+ + DMSP (rxn25816)
- H2O + NAD + 3-dimethylsulfoniopropionaldehyde => NADH + 2 H+ + DMSP (rxn25819, EC 1.2.1.3)
- H2O + DMSP-CoA => CoA + H+ + DMSP (rxn25822, EC 4.4.1.-)
- H2O + 2 Acceptor + 4-dimethylsulfonio-2-hydroxybutyrate <=> CO2 + DMSP + 2 Donor-H2 (rxn43206)
- H+ + 3-Methylthiopropionate + 5-METHYL-THF-GLU-N <=> DMSP + THF-GLU-N (rxn47120, EC 2.1.1.269)
Consumed in:
- DMSP => H+ + Acrylate + Methyl sulfide (rxn01876, EC 4.4.1.3)
- H2O + DMSP => H+ + Methyl sulfide + Hydracrylic acid (rxn21235, EC 4.4.1.-)
- H+ + DMSP + ACYL-COA <=> DMSP-CoA + Carboxylates (rxn44351)
- H2O + Acetyl-CoA + DMSP <=> Acetate + H+ + Methyl sulfide + 3-Hydroxypropanoyl-CoA (rxn58429)